# restriction system protein
KEGG ortholog K07448
Symbol: mrr

[Functional classification]
- KEGG Orthology (KO) > Brite Hierarchies > Protein families: signaling and cellular processes > Prokaryotic defense system
- Prokaryotic defense system > Restriction and modification system (R-M system) > Type IV R-M system

[Genes in model organisms]
- Escherichia coli K-12 MG1655: mrr
- Mycobacterium tuberculosis H37Rv: mrr

[Cross-references]
- COG: COG1715

[References]
- Orlowski J et al. Mutational analysis and a structural model of methyl-directed restriction enzyme Mrr. Biochem Biophys Res Commun 377:862-6 (2008) doi:10.1016/j.bbrc.2008.10.064
